Curated lipid reactions of one Mus musculus enzyme (SwissLipids):

- H2O + Ceramide (d18:1(4E)) => octadecasphing-4-enine + Fatty acids [RHEA:20857]

Together, these records describe Acer1 (Alkaline ceramidase 1, Q8R4X1), Mus musculus.